Ortholog: type IV secretion system protein TrbE
KEGG ortholog K20530
Symbol: trbE
EC: 7.4.2.8

Pathways
Quorum sensing (map02024)

Functional classification
KEGG Orthology (KO) > Brite Hierarchies > Protein families: signaling and cellular processes > Secretion system
Enzymes > 7. Translocases > 7.4  Catalysing the translocation of amino acids and peptides > 7.4.2  Linked to the hydrolysis of a nucleoside triphosphate > 7.4.2.8  protein-secreting ATPase
Secretion system > Type IV secretion system > Trb secretion system protein

Cross-references
COG: COG4962
GO: 0008564
TC: 3.A.7.4

References
Alt-Morbe J et al. The conjugal transfer system of Agrobacterium tumefaciens octopine-type Ti plasmids is closely related to the transfer system of an IncP plasmid and distantly related to Ti plasmid vir genes. J Bacteriol 178:4248-57 (1996) PMID:8763954
Torres Tejerizo G et al. Rhizobial plasmid pLPU83a is able to switch between different transfer machineries depending on its genomic background. FEMS Microbiol Ecol 88:565-78 (2014) doi:10.1111/1574-6941.12325
